lipid metabolism:Glycerolipid metabolism in an organism that the file does not name
Subsystem of OptFlux repository model iCY1106, a genome-scale metabolic model of an organism that the file does not name. It holds 1 reaction and 1 gene.

reaction | equation | compartment | EC | gene rule | PMID
MAL1330: Acylglycerol lipase | H2O + 1-monoglycerides => 0.266 Palmitic acid + 0.165 octadecanoate + 0.0026 Icosanoic acid + 0.045 Docosanoic acid + 0.036 c240 + glycerol + 0.217 octadecenoate + 0.054 linoleate + 0.0234 gamma-Linolenic acid + 0.032 Icosadienoic acid + 0.159 arachidonic acid | cytoplasm | 3.1.1.23 | MA-112-38 | -